Curated chemical-gene interactions, Comparative Toxicogenomics Database
Organism: Homo sapiens

Effects on cell and tissue processes:
- the compound analog results in decreased cellular metabolic process, in Neurons, Cell Line, Tumor (PMID 25769802)

Compound: lecanoric acid (MeSH C008263)
